SBML model, repository sybila/biodivine-boolean-models: HGF Signaling in Keratinocytes (part 2 of 2)

Publication: PMID 22962472

- cFOS [cytosol]: symbol S_48; initial 0; levels 0-1. Proto-oncogene c-Fos UniProt ID: P01100 Gene Name: FOS Gene ID: 23
- Fak [cytosol]: symbol S_49; initial 0; levels 0-1. Protein tyrosine kinase 2 [Homo sapiens (human)]
- Grb2 [cytosol]: symbol S_50; initial 0; levels 0-1. Growth factor receptor-bound protein 2 Uniprot Accession ID: Q60631
- Mkk3 [cytosol]: symbol S_51; initial 0; levels 0-1. Mitogen-activated protein kinase kinase 3 [Homo sapiens(human)]
- uPAR [cytosol]: symbol S_52; initial 0; levels 0-1. Plasminogen activator, urokinase receptor [Homo sapiens (human)]
- Mek [cytosol]: symbol S_53; initial 0; levels 0-1. mitogen-activated protein kinase kinase 1 MAP2K5: UniProt Accession ID: Q13163 MAP2K6: UniProt Accession ID: P52564 MAP2K3: UniProt Accession ID: P467
- CCL20 [cytosol]: symbol S_54; initial 0; levels 0-1. Chemokine (C-C motif) ligand 20 [Homo sapiens (human)]
- ATF2 [cytosol]: symbol S_55; initial 0; levels 0-1. Activating transcription factor 2 [Homo sapiens(human)]
- PTGS2 [cytosol]: symbol S_56; initial 0; levels 0-1. Prostaglandin-endoperoxide synthase 2 (prostaglandin G/H synthase and cyclooxygenase) [Homo sapiens (human)]
- ECM [cytosol]: symbol S_57; initial 0; levels 0-1. Extracellular matrix protein 1 [Homo sapiens (human)]
- p38 [cytosol]: symbol S_58; initial 0; levels 0-1. Mitogen-activated protein kinase 14 UniProt ID: Q16539
- Mekk1 [cytosol]: symbol S_59; initial 0; levels 0-1. Mitogen-activated protein kinase kinase kinase 1 UniProt ID: Q13233
- IP3 [cytosol]: symbol S_60; initial 0; levels 0-1. There are three forms of IP3: Inositol-trisphosphate 3-kinase A, UniProt ID: P23677 (activated by calmodulin [3]). Inositol-trisphosphate 3-kinase B,
- Ca [cytosol]: symbol S_61; initial 0; levels 0-1. Calcium Ion PubChem ID:
- Elk1 [cytosol]: symbol S_62; initial 0; levels 0-1. ETS domain-containing protein Elk1 Uniprot ID: P19419 Gene Name: ELK1 Gene ID: 2002
- MET [cytosol]: symbol S_63; initial 0; levels 0-1. Met proto-oncogene [Homo sapiens (human)]
- AP1 [cytosol]: symbol S_65; initial 0; levels 0-1. Sub unit of homo- or heterodimer protein: Ap1 UniProt ID: P05412
- HBEGF [cytosol]: symbol S_66; initial 0; levels 0-1. Heparin-binding EGF-like growth factor UniProt ID: Q99075 Gene Name: HBEGF NCBI Gene ID: 1839
- Akt [cytosol]: symbol S_67; initial 0; levels 0-1. v-akt murine thymoma viral oncogene homolog 1 [Homo sap

Logical rules
- CellMigration [cytosol]: level 1 if S_21 = 1 and S_56 = 1 and S_54 = 1 and S_24 = 1; otherwise 0
   inputs: PTGS2 [cytosol] (activates), CCL20 [cytosol] (activates), IL8 [cytosol] (activates), CTGF [cytosol] (activates)
   CCL20, CTGF, IL8 and PTGS2 are all required for cell migration to occur [1].
- PKC [cytosol]: level 1 if S_6 = 1 and S_61 = 1 and not (S_68 = 1); otherwise 0
   inputs: DAG [cytosol] (activates), AKAP12 [extracellular] (inhibits), Ca [cytosol] (activates)
   Ca and DAG are both required to activate PKC, but AKAP12 inhibits PKC and is dominant over both activators [1].
- RSK [cytosol]: level 1 if S_14 = 1; otherwise 0
   inputs: Erk [cytosol] (activates)
   Erk activates Rsk [1].
- EGFR [cytosol]: level 1 if S_66 = 1 or S_64 = 1; otherwise 0
   inputs: HBEGF [cytosol] (activates), EGF [extracellular] (activates)
   HBEGF activates EGFR [1].
- DAG [cytosol]: level 1 if S_23 = 1; otherwise 0
   inputs: PLC_g [cytosol] (activates)
   PLCg activates DAG [1].
- cMYC [cytosol]: level 1 if S_14 = 1; otherwise 0
   inputs: Erk [cytosol] (activates)
   Erk activates cMYC [1].
- EGR1 [cytosol]: level 1 if S_14 = 1; otherwise 0
   inputs: Erk [cytosol] (activates)
   Erk activates EGR1 [1].
- JNK [cytosol]: level 1 if S_32 = 1 and S_47 = 1 or S_26 = 1; otherwise 0
   inputs: PAK2 [cytosol] (activates), Mkk4 [cytosol] (activates), Mekk7 [cytosol] (activates)
   PAK2 can activate JNK or Mekk7 can activate JNK in conjunction with Mkk4 [1,2,3].
- MLK3 [cytosol]: level 1 if S_15 = 1; otherwise 0
   inputs: Cdc42_Rac1 [cytosol] (activates)
   Cdc42/Rac1 activates MLK3 [1].
- Proliferation [cytosol]: level 1 if S_17 = 1 and S_39 = 1; otherwise 0
   inputs: CyclinD [cytosol] (activates), CDK2 [cytosol] (activates)
   CDK2 and CyclinD are both required for cell proliferation [1].
- Ras [cytosol]: level 1 if S_46 = 1; otherwise 0
   inputs: SOS [cytosol] (activates)
- Integrins [cytosol]: level 1 if S_57 = 1; otherwise 0
   inputs: ECM [cytosol] (activates)
   ECM activates integrins [1].
- Erk [cytosol]: level 1 if S_53 = 1; otherwise 0
   inputs: Mek [cytosol] (activates)
   Mek activates Erk [1].
- Cdc42_Rac1 [cytosol]: level 1 if S_67 = 1 and S_38 = 1 and S_12 = 1; otherwise 0
   inputs: DOCK180 [cytosol] (activates), Akt [cytosol] (activates), Ras [cytosol] (activates)
   Akt, DOCK 180 and Ras are all required for CDC42/Rac1 activation [1].
- cJUN [cytosol]: level 1 if S_9 = 1 and S_58 = 1; otherwise 0
   inputs: p38 [cytosol] (activates), JNK [cytosol] (activates)
   JNK and p38 are required for cJun activation [1].
- CDK2 [cytosol]: level 1 if S_39 = 1 and (not (S_28 = 1) or not (S_27 = 1)); otherwise 0
   inputs: CyclinD [cytosol] (activates), CDKN1A [cytosol] (inhibits), CDKN2A [cytosol] (inhibits)
   CyclinD activates CDK2 when CDKN1A or CDKN2A are inactive. [1].
- Plasmin [cytosol]: level 1 if S_43 = 1 and S_35 = 1; otherwise 0
   inputs: uPA [cytosol] (activates), PAI-1 [extracellular] (activates)
   PAI-1 and uPA activate plasmin [1].
- IL8 [cytosol]: level 1 if S_14 = 1 or S_58 = 1; otherwise 0
   inputs: Erk [cytosol] (activates), p38 [cytosol] (activates)
   Erk or p38 can each activate IL8 [1].
- Shc [cytosol]: level 1 if S_63 = 1 or S_49 = 1 or S_5 = 1; otherwise 0
   inputs: EGFR [cytosol] (activates), Fak [cytosol] (activates), MET [cytosol] (activates)
   EGFR, Fak, or MET can each activate Shc [1].
- PLC_g [cytosol]: level 1 if S_5 = 1 or S_63 = 1; otherwise 0
   inputs: EGFR [cytosol] (activates), MET [cytosol] (activates)
   EGFR or MET can activate PLC gamma [1].
- CTGF [cytosol]: level 1 if S_14 = 1 or S_58 = 1; otherwise 0
   inputs: Erk [cytosol] (activates), p38 [cytosol] (activates)
   Erk and p38 can each activate CTGF [1].
- Mekk4 [cytosol]: level 1 if S_15 = 1; otherwise 0
   inputs: Cdc42_Rac1 [cytosol] (activates)
   Cdc42/Rac1 activates Mekk4 [1].
- PAK2 [cytosol]: level 1 if S_15 = 1; otherwise 0
   inputs: Cdc42_Rac1 [cytosol] (activates)
   Cdc42/Rac1 activates PAK2 [1].
- CDKN1A [cytosol]: level 1 if S_31 = 1; otherwise 0
   inputs: STAT3 [cytosol] (activates)
   STAT3 activates CDKN1A [1].
- CDKN2A [cytosol]: level 1 if S_62 = 1 or S_42 = 1; otherwise 0
   inputs: Elk1 [cytosol] (activates), ETS [cytosol] (activates)
   Elk1 or ETS can activate CDKN2A [1].
- C3G [cytosol]: level 1 if S_30 = 1; otherwise 0
   inputs: CRKL [cytosol] (activates)
   CRKL activates C3G [1].
- CRKL [cytosol]: level 1 if S_50 = 1; otherwise 0
   inputs: Grb2 [cytosol] (activates)
   Grb2 activates CRKL [1].
- STAT3 [cytosol]: level 1 if S_14 = 1; otherwise 0
   inputs: Erk [cytosol] (activates)
   Erk activates stat3 [1].
- Mekk7 [cytosol]: level 1 if S_59 = 1; otherwise 0
   inputs: Mekk1 [cytosol] (activates)
   Mekk1 activates Mekk7 [1].
- PAK1 [cytosol]: level 1 if S_15 = 1; otherwise 0
   inputs: Cdc42_Rac1 [cytosol] (activates)
   Cdc42/Rac1 activates PAK1 [1].
- Mkk6 [cytosol]: level 1 if S_10 = 1; otherwise 0
   inputs: MLK3 [cytosol] (activates)
   MLK3 activates MKK6 [1].
- Raf [cytosol]: level 1 if S_12 = 1 and S_3 = 1 and S_41 = 1; otherwise 0
   inputs: PKC [cytosol] (activates), Ras [cytosol] (activates), PAK3 [cytosol] (activates)
   PAK3, PKC, and Ras are all required for activation of Raf [1].
- MMP1_10 [cytosol]: level 1 if S_18 = 1; otherwise 0
   inputs: Plasmin [cytosol] (activates)
   Plasmin activates MMP1/10 [1].
- DOCK180 [cytosol]: level 1 if S_30 = 1; otherwise 0
   inputs: CRKL [cytosol] (activates)
   CRKL activates DOCK 180 [1,2].
- CyclinD [cytosol]: level 1 if S_62 = 1 or S_55 = 1; otherwise 0
   inputs: Elk1 [cytosol] (activates), ATF2 [cytosol] (activates)
   ATF2 or Elk1 can activate CyclinD [1].
- Rap1 [cytosol]: level 1 if S_29 = 1; otherwise 0
   inputs: C3G [cytosol] (activates)
- PAK3 [cytosol]: level 1 if S_15 = 1; otherwise 0
   inputs: Cdc42_Rac1 [cytosol] (activates)
   Cdc42/Rac1 activates PAK3 [1].
- ETS [cytosol]: level 1 if S_14 = 1; otherwise 0
   inputs: Erk [cytosol] (activates)
   Erk activates ETS [1].
- uPA [cytosol]: level 1 if S_52 = 1; otherwise 0
   inputs: uPAR [cytosol] (activates)
   uPAR activates uPA [1].
- CREB [cytosol]: level 1 if S_4 = 1; otherwise 0
   inputs: RSK [cytosol] (activates)
   RSK activates CREB [1].
- PI3K [cytosol]: level 1 if S_5 = 1 and S_49 = 1 or S_63 = 1; otherwise 0
   inputs: EGFR [cytosol] (activates), Fak [cytosol] (activates), MET [cytosol] (activates)
   EGFR and FAK can jointly activate PI3K. Alternately, MET can activate PI3K [1].
- SOS [cytosol]: level 1 if S_50 = 1; otherwise 0
   inputs: Grb2 [cytosol] (activates)
   Grb2 activates SOS [1].
- Mkk4 [cytosol]: level 1 if S_25 = 1 or S_59 = 1 or S_10 = 1; otherwise 0
   inputs: Mekk4 [cytosol] (activates), Mekk1 [cytosol] (activates), MLK3 [cytosol] (activates)
   MLK3, Mekk1, or Mekk4 could activate Mkk4 [1].
- cFOS [cytosol]: level 1 if S_14 = 1; otherwise 0
   inputs: Erk [cytosol] (activates)
   Erk activates cFos [1].
- Fak [cytosol]: level 1 if S_13 = 1 and S_40 = 1 and not (S_1 = 1); otherwise 0
   inputs: Rap1 [cytosol] (activates), PTEN [extracellular] (inhibits), Integrins [cytosol] (activates)
   Rap1 and integrins are both required for activation of FAK. PTEN deactivates FAK and is positive over both activators [1].
- Grb2 [cytosol]: level 1 if S_22 = 1; otherwise 0
   inputs: Shc [cytosol] (activates)
   Shc activates Grb2 [1].
- Mkk3 [cytosol]: level 1 if S_10 = 1; otherwise 0
   inputs: MLK3 [cytosol] (activates)
   MLK3 activates MKK3 [1].
- uPAR [cytosol]: level 1 if S_65 = 1; otherwise 0
   inputs: AP1 [cytosol] (activates)
   AP1 activates uPAR [1].
- Mek [cytosol]: level 1 if S_59 = 1 or S_36 = 1; otherwise 0
   inputs: Raf [cytosol] (activates), Mekk1 [cytosol] (activates)
   Raf or Mekk1 can each activate Mek [1].
- CCL20 [cytosol]: level 1 if S_14 = 1; otherwise 0
   inputs: Erk [cytosol] (activates)
   ERK activates CCL20 [1].
- ATF2 [cytosol]: level 1 if S_9 = 1 and S_58 = 1; otherwise 0
   inputs: p38 [cytosol] (activates), JNK [cytosol] (activates)
   JNK and p38 are both required to activate ATF2 [1].
- PTGS2 [cytosol]: level 1 if S_48 = 1 and S_16 = 1 or S_55 = 1; otherwise 0
   inputs: cJUN [cytosol] (activates), cFOS [cytosol] (activates), ATF2 [cytosol] (activates)
   PTGS2 can be activated by either the presence of both cJUN and cFOS, or the presence of ATF2 [1].
- ECM [cytosol]: level 1 if S_37 = 1; otherwise 0
   inputs: MMP1_10 [cytosol] (activates)
   MMP1_10 activates ECM [1].
- p38 [cytosol]: level 1 if S_33 = 1 or S_51 = 1 and S_34 = 1 and not (S_20 = 1); otherwise 0
   inputs: PAK1 [cytosol] (activates), DUSP1 [extracellular] (inhibits), Mkk3 [cytosol] (activates), Mkk6 [cytosol] (activates)
   Mkk3 activates p38 in conjunction Mkk6. Alternately, PAK1 can activate p38. DUSP1 is an inactivator of p38 and is dominant over Mkk3 [1].
- Mekk1 [cytosol]: level 1 if S_15 = 1; otherwise 0
   inputs: Cdc42_Rac1 [cytosol] (activates)
   Cdc42/Rac1 activates Mekk1 [1].
- IP3 [cytosol]: level 1 if S_23 = 1; otherwise 0
   inputs: PLC_g [cytosol] (activates)
   PLC gamma activates IP3 [1].
- Ca [cytosol]: level 1 if S_60 = 1; otherwise 0
   inputs: IP3 [cytosol] (activates)
   IP3 activates Ca [1].
- Elk1 [cytosol]: level 1 if S_9 = 1 or S_14 = 1; otherwise 0
   inputs: Erk [cytosol] (activates), JNK [cytosol] (activates)
   Erk or JNK can activate Elk1 [1].
- MET [cytosol]: level 1 if S_19 = 1; otherwise 0
   inputs: HGF [extracellular] (activates)
   HGF activates MET [1].
- AP1 [cytosol]: level 1 if S_48 = 1 and S_16 = 1; otherwise 0
   inputs: cJUN [cytosol] (activates), cFOS [cytosol] (activates)
   cFOS and cJUN are both required to activate AP1 [1].
- HBEGF [cytosol]: level 1 if S_14 = 1 or S_58 = 1; otherwise 0
   inputs: Erk [cytosol] (activates), p38 [cytosol] (activates)
   Erk and p38 can each activate HBEGF [1].
- Akt [cytosol]: level 1 if S_45 = 1 and not (S_1 = 1); otherwise 0
   inputs: PI3K [cytosol] (activates), PTEN [extracellular] (inhibits)
   PI3K activates Akt, while PTEN inhibits Akt and is dominant over PI3K [1].